MNXR102557: Aminophospholipid translocase (pgp1819Z160), extracellular

Reaction: Phosphatidylglycerophosphate (1-(9Z)-octadecenoyl,2-hexadecanoyl, 18:1(9Z)/16:0) (MNXM146611) [side 1] + H(+) (MNXM1) [side 2] + ADP (MNXM40333) [side 2] + phosphate (MNXM9) [side 2] = Phosphatidylglycerophosphate (1-(9Z)-octadecenoyl,2-hexadecanoyl, 18:1(9Z)/16:0) (MNXM146611) [side 2] + ATP (MNXM3) [side 2] + H2O (WATER) [side 2]
Mass and charge balanced. Transport between compartments.
Compounds:
- Phosphatidylglycerophosphate (1-(9Z)-octadecenoyl,2-hexadecanoyl, 18:1(9Z)/16:0) (MNXM146611; biggM:pgp1819Z160)
- H(+) (MNXM1; mnx:PROTON), H, charge 1, SMILES [H+]
- ADP (MNXM40333; chebi:456216), C10H12N5O10P2, charge -3, SMILES NC1=NC=NC2=C1N=CN2[C@@H]1O[C@H](COP(=O)([O-])OP(=O)([O-])[O-])[C@@H](O)[C@H]1O
- phosphate (MNXM9; chebi:43474), HO4P, charge -2, SMILES [H]OP(=O)([O-])[O-]
- ATP (MNXM3; chebi:30616), C10H12N5O13P3, charge -4, SMILES NC1=NC=NC2=C1N=CN2[C@@H]1O[C@H](COP(=O)([O-])OP(=O)([O-])OP(=O)([O-])[O-])[C@@H](O)[C@H]1O
- H2O (WATER; mnx:WATER), H2O, charge 0, SMILES [H]O[H]

The same reaction in each source database:
- BiGG PGP1819Z160t (Aminophospholipid translocase (pgp1819Z160), extracellular): ADP C10H12N5O10P2 [cytosol] + H+ [cytosol] + Phosphate [cytosol] + Phosphatidylglycerophosphate (1-(9Z)-octadecenoyl,2-hexadecanoyl, 18:1(9Z)/16:0) [extracellular] = ATP C10H12N5O13P3 [cytosol] + H2O H2O [cytosol] + Phosphatidylglycerophosphate (1-(9Z)-octadecenoyl,2-hexadecanoyl, 18:1(9Z)/16:0) [cytosol]
- ModelSEED rxn34445 (Aminophospholipid translocase (pgp1819Z160), extracellular; Aminophospholipid translocase (pgp1819Z160); R_PGP1819Z160t): H2O [inside] + ATP [inside] + Phosphatidylglycerophosphate (1-(9Z)-octadecenoyl,2-hexadecanoyl, 18:1(9Z)/16:0) [inside] = ADP [inside] + Phosphate [inside] + H+ [inside] + Phosphatidylglycerophosphate (1-(9Z)-octadecenoyl,2-hexadecanoyl, 18:1(9Z)/16:0) [outside]
